Alanine and Aspartate Metabolism in Escherichia coli
Subsystem of Feist2007_EcMetabol_flux1 (BioModels MODEL3023609334), a genome-scale metabolic model of Escherichia coli. It holds 10 reactions and 11 genes.

reaction | equation | compartment | EC | gene rule | PMID
alanine racemase | L Alanine <=> D Alanine | cytosol | 5.1.1.1 | alr [b4053] or dadX [b1190] | -
D Amino acid dehydrogenase | D Alanine + FAD + H2O => FADH2 + Ammonium + Pyruvate | cytosol | 1.4.99.1 | dadA [b1189] | -
L alanine transaminase | 2 Oxoglutarate + L Alanine <=> L Glutamate + Pyruvate | cytosol | 2.6.1.2 | - | -
aspartate transaminase | 2 Oxoglutarate + L Aspartate <=> L Glutamate + Oxaloacetate | cytosol | 2.6.1.1 | aspC [b0928] | -
L asparaginase | L Asparagine + H2O => L Aspartate + Ammonium | periplasm | 3.5.1.1 | ansB [b2957] | -
Valine pyruvate aminotransferase | 3 Methyl 2 oxobutanoate + L Alanine => Pyruvate + L Valine | cytosol | 2.6.1.66 | avtA [b3572] | -
L asparaginase | L Asparagine + H2O => L Aspartate + Ammonium | cytosol | 3.5.1.1 | ansA [b1767] or iaaA [b0828] | -
asparagine synthase glutamine hydrolysing | L Aspartate + ATP + L Glutamine + H2O => AMP + L Asparagine + L Glutamate + H + Diphosphate | cytosol | 6.3.5.4 | asnB [b0674] | -
asparagine synthetase | L Aspartate + ATP + Ammonium => AMP + L Asparagine + H + Diphosphate | cytosol | 6.3.1.1 | asnA [b3744] | -
L aspartase | L Aspartate => Fumarate + Ammonium | cytosol | 4.3.1.1 | aspA [b4139] | -

Genes: alr, dadX, ansA, iaaA, ansB, asnB, asnA, aspA, aspC, dadA, avtA